MNXR196778: apiforol oxygenase

Reaction: Apigeninidin (MNXM1368493) + CO2 (MNXM13) + succinate (MNXM25) + 2 H2O (WATER) = 2-oxoglutarate (MNXM1368744) + O2 (MNXM735438) + apiforol (MNXM739560)
Mass and charge balanced.
Compounds:
- Apigeninidin (MNXM1368493; seedM:cpd05481), C15H10O4, charge 0, SMILES O=C1C=C(O)C2=CC=C(C3=CC=C(O)C=C3)OC2=C1
- CO2 (MNXM13; chebi:16526), CO2, charge 0, SMILES O=C=O
- succinate (MNXM25; chebi:30031), C4H4O4, charge -2, SMILES O=C([O-])CCC(=O)[O-]
- H2O (WATER; mnx:WATER), H2O, charge 0, SMILES [H]O[H]
- 2-oxoglutarate (MNXM1368744; chebi:16810), C5H4O5, charge -2, SMILES O=C([O-])CCC(=O)C(=O)[O-]
- O2 (MNXM735438; chebi:15379), O2, charge 0, SMILES O=O
- apiforol (MNXM739560; chebi:74812), C15H14O5, charge 0, SMILES OC1=CC=C([C@@H]2CC(O)C3=C(C=C(O)C=C3O)O2)C=C1

The same reaction in each source database:
- ModelSEED rxn45843 (apiforol oxygenase): O2 + 2-Oxoglutarate + Apiforol = 2 H2O + CO2 + Succinate + Apigeninidin
